Candidate Homo sapiens genes, from OCR of the figure and alias matching: PTEN, IL10, TLR2, FADD, TRAF2, RHOA, RHO, STAT1, BID, CDC37, CALR, TAPBP, CDKN1A, SKP2, SFN

Caption: Regulated molecules in canonical signalling pathways identified by IPA. Individual pathways are identified by colours assigned in the black-backed heading at the top. Significantly up-regulated genes are shown in darker colour. Significantly down-regulated genes are shown stippled. Numerical values beside regulated genes show the S score. All genes identified by the IPA programme as significantly regulated have been included, together with a limited number of non-regulated genes to portray a simplified view of pathway continuity. For simplicity, molecules participating in more than one pathway are arbitrarily shown once in the most dominant pathway. Common transcriptional and other consequences of pathway activation are indicated in the Figure. Symbols are as in Figure See Figure except that ---l = Inhibition (direct or indirect), ---ll = blocks translocation,) = Peptide, double helix = transcription.
Paper: Induction of a chemoattractant transcriptional response by a Campylobacter jejuni boiled cell extract in colonocytes. Kenneth H Mellits, et al. BMC Microbiol. 2009;9:28-28. PMC2672935, F2
Pathway figure: Regulated molecules in canonical signalling pathways identified by IPA
